Reaction: Fumaryl-CoA + acetate = acetyl-CoA + fumarate
Not balanced or not checked.

The same reaction in each source database:
- SABIO-RK: Acetyl-CoA + Fumarate = Acetate + Fumaryl-CoA

Names: succinyl-CoA:acetate CoA-transferase
EC numbers: 2.8.3.18 (succinyl-CoA:acetate CoA-transferase)
Source identifiers: SABIO-RK 14386
MetaNetX MNXR172263
